Pathway figure: Mechanistic dissection of spatial organization in NFKB signaling pathways by hybrid simulations
Paper: Mechanistic dissection of spatial organization in NF-κB signaling pathways by hybrid simulations. Yinghao Wu, et al. Integr Biol (Camb). 2021 May;13(5):109-120. PMC8129552, F1
Automatic matches of the figure's words to Homo sapiens gene names (unchecked): TNFAIP3, IGKV1-27, TNF, TNFRSF1A, NFKB1, CXCL13

Caption: The dynamics of the NF-κB signaling pathway is simulated by a computational method consisting of two coupled systems. The assembly of TRAF-based signaling platform at the membrane proximal region is modeled by a rigid body-based diffusion–reaction algorithm, as shown in (a). We assume that each TRAF trimer has bound to its upstream ligand–receptor complex and therefore is modeled as a single rigid body, in which movements are confined within the 2D membrane proximal area. The formation of a cis-interaction between two TRAF trimers thus facilitates the assembly of linear ubiquitin chain assembly complex (LUBAC). The LUBAC further provide the scaffold to enable the activation of downstream signaling pathway, for which diagram is sketched in (b). The dynamics of the signaling network are simulated by Gillespie algorithm. Finally, the diffusion–reaction and Gillespie algorithms are synchronized under a multiscale simulation framework, as described in the Methods.
